Relations of Homo sapiens GPSM3 in Comparative Toxicogenomics Database, through Pathway Commons

GPSM3 is affected by Arsenic Trioxide [PMID 20458559]; FR900359 [PMID 37730182]; Resveratrol [PMID 23557933]; all-trans-retinoic acid [PMID 33167477]; benzo[a]pyrene [PMID 27901495]; bortezomib [PMID 20977926]; diazinon [PMID 22964155]; entinostat [PMID 27188386]; nickel atom [PMID 24768652, 25583101]; sulforaphane [PMID 31838189]; tert-butyl hydroperoxide [PMID 15336504]; testosterone [PMID 33359661]; valproic acid [PMID 28001369].